Organism: Kordia algicida OT-1
Source: RegPrecise 3
Regulator type: Transcription factor
Regulation mode: repressor
Size: 1 genes in 1 operons
Method: comparative genomics reconstruction; positions are relative to the first gene's start codon

Regulated operons:
- prs. Site: TTTGCGTACAAATAACGCTAA at -22 (score 5.9). Genes: prs (KAOT1_16118): Ribose-phosphate pyrophosphokinase (EC 2.7.6.1).

Regulon: NrtR regulon
Biological process: NAD biosynthesis
Effector: Adenosine diphosphate ribose
Regulator family: NrtR
Regulator locus tag: KAOT1_16113
Regulog: NrtR - Flavobacteria
